Curated chemical-gene interactions, Comparative Toxicogenomics Database
Organism: Homo sapiens

Interactions in context:
- [Herbicides results in increased abundance of the compound] which affects the methylation of CUX1 gene (PMID 34516295)
- [Herbicides results in increased abundance of the compound] which affects the methylation of HTR2A gene (PMID 34516295)
- [Herbicides results in increased abundance of the compound] which affects the methylation of LINC00354 gene (PMID 34516295)
- [Herbicides results in increased abundance of the compound] which affects the methylation of LINC02182 gene (PMID 34516295)
- [Herbicides results in increased abundance of the compound] which affects the methylation of METTL15 gene (PMID 34516295)
- [Herbicides results in increased abundance of the compound] which affects the methylation of MSRA gene (PMID 34516295)
- [Herbicides results in increased abundance of the compound] which affects the methylation of TBC1D32 gene (PMID 34516295)

Effects on cell and tissue processes:
- the compound affects DNA methylation on cytosine within a CG sequence, in Blood Cells (PMID 34516295)

Compound: Picloram (MeSH D010846)
